Pathway: L-histidine degradation into L-glutamate
Organism: Yersinia pseudotuberculosis serotype O:1b (strain IP 31758)

Class: Amino-acid degradation

Sub-pathway: N-formimidoyl-L-glutamate from L-histidine
Step 2 of 3: Urocanate hydratase, gene hutU (YpsIP31758_4086), UniProt A7FP52, EC 4.2.1.49
  4-imidazolone-5-propanoate = trans-urocanate + H2O [RHEA:13101]
  Cofactors: NAD(+)
  Location: Cytoplasm
  Evidence for the pathway: by sequence model
Step 3 of 3: Imidazolonepropionase, gene hutI (YpsIP31758_2113), UniProt A7FIK8, EC 3.5.2.7
  4-imidazolone-5-propanoate + H2O = N-formimidoyl-L-glutamate [RHEA:23660]
  Cofactors: Zn(2+), Fe(3+)
  Location: Cytoplasm
  Function: Catalyzes the hydrolytic cleavage of the carbon-nitrogen bond in imidazolone-5-propanoate to yield N-formimidoyl-L-glutamate. It is the third step in the universal histidine degradation pathway.
  Evidence for the pathway: by sequence model
